Citrate cycle (TCA cycle) in Saccharomyces cerevisiae S288C
Subsystem of Dikicioglu2018 - Genome-scale metabolic model of Saccharomyces cerevisiae including comprehensive iron metabolism network (BioModels MODEL1709260000), a genome-scale metabolic model of Saccharomyces cerevisiae S288C. It holds 12 reactions and 12 genes.
The model assigns no subsystems; reactions are grouped by the KEGG pathway of their KEGG reaction, so a group may be only a fragment of its pathway.

1. citrate to cis-aconitate(3-), cytoplasmic
   citrate ⇌ cis-aconitate + H2O  (cytoplasm)
   Genes: ACO1
   Evidence: PMID 15975908
   KEGG R01325

2. fumarase
   fumarate + H2O ⇌ (S)-malate  (mitochondrion)
   Genes: FUM1
   Evidence: PMID 9627400
   KEGG R01082

3. malate dehydrogenase
   (S)-malate + NAD ⇌ H+ + NADH + oxaloacetate  (mitochondrion)
   Genes: MDH1
   Evidence: PMID 9175438
   KEGG R00342

4. fumarase, cytoplasmic
   fumarate + H2O ⇌ (S)-malate  (cytoplasm)
   Genes: FUM1
   Evidence: PMID 11585823, 20231875
   KEGG R01082

5. malate dehydrogenase, cytoplasmic
   (S)-malate + NAD ⇌ H+ + NADH + oxaloacetate  (cytoplasm)
   Genes: MDH2
   Evidence: PMID 11914276
   KEGG R00342

6. phosphoenolpyruvate carboxykinase
   ATP + oxaloacetate → ADP + CO2 + phosphoenolpyruvate  (cytoplasm)
   Genes: PCK1
   KEGG R00341

7. malate dehydrogenase, peroxisomal
   (S)-malate + NAD ⇌ H+ + NADH + oxaloacetate  (peroxisome)
   Genes: MDH3
   Evidence: PMID 9175438
   KEGG R00342

8. pyruvate carboxylase
   ATP + bicarbonate + pyruvate → ADP + H+ + oxaloacetate + phosphate  (cytoplasm)
   Genes: PYC2 or PYC1
   KEGG R00344

9. succinate-CoA ligase (ADP-forming)
   ADP + phosphate + succinyl-CoA → ATP + CoA + succinate  (mitochondrion)
   Genes: LSC2 and LSC1
   Evidence: PMID 9874242
   KEGG R00405

10. cis-aconitate(3-) to isocitrate
   cis-aconitate + H2O + 1e-14 Fe4S4 for other holoproteins ⇌ isocitrate + 1e-14 Fe4S4 for other holoproteins  (mitochondrion)
   Genes: ACO1
   Evidence: PMID 21623372
   KEGG R01900

11. isocitrate dehydrogenase (NAD+)
   isocitrate + NAD → 2-oxoglutarate + CO2 + NADH  (mitochondrion)
   Genes: IDH1 and IDH2
   Evidence: PMID 1644826
   KEGG R00709

12. citrate to cis-aconitate(3-)
   citrate + 1e-14 Fe4S4 for other holoproteins ⇌ cis-aconitate + H2O + 1e-14 Fe4S4 for other holoproteins  (mitochondrion)
   Genes: ACO1
   Evidence: PMID 21623372
   KEGG R01325